Receptor: MTNR1A
Organism: Homo sapiens
Protein name: Melatonin receptor type 1A

Ligands in cell-cell communication lists:
AANAT (Serotonin N-acetyltransferase): listed by Baccin 2019 (via LIANA), CellTalkDB, HPMR (via LIANA), LIANA consensus, LRdb, NicheNet v1, NicheNet v2, OmniPath ligrecextra, Ramilowski 2015, connectomeDB2020, iTALK; secreted ligand; literature supported; stimulation; PMID 12943195
CALR (Calreticulin): listed by Baccin 2019 (via LIANA), CellTalkDB, LIANA consensus, LRdb, NicheNet v1, NicheNet v2, OmniPath ligrecextra, Ramilowski 2015, connectomeDB2020, iTALK; secreted ligand; literature supported; predicted; PMID 17215244, 28298427, 17145710, 26514267
GNAI2 (Guanine nucleotide-binding protein G(i) subunit alpha-2): listed by Baccin 2019 (via LIANA), CellTalkDB, Cellinker (via LIANA), LIANA consensus, LRdb, OmniPath ligrecextra, Ramilowski 2015, connectomeDB2020, iTALK; plasma membrane ligand; literature supported; PMID 10598579, 17215244, 17145710
CCL27 (C-C motif chemokine 27): listed by CellTalkDB, LIANA consensus, LRdb, NicheNet v1, NicheNet v2, OmniPath ligrecextra; predicted; PMID 32196115
CCL28 (C-C motif chemokine 28): listed by CellTalkDB, LIANA consensus, LRdb, NicheNet v1, NicheNet v2, OmniPath ligrecextra; predicted; PMID 32196115
CXCL16 (C-X-C motif chemokine 16): listed by CellTalkDB, LIANA consensus, LRdb, NicheNet v1, NicheNet v2, OmniPath ligrecextra; predicted; PMID 32196115
CXCL3 (C-X-C motif chemokine 3): listed by CellTalkDB, LIANA consensus, LRdb, NicheNet v1, NicheNet v2, OmniPath ligrecextra; predicted; PMID 32196115
CXCL5 (C-X-C motif chemokine 5): listed by CellTalkDB, LIANA consensus, LRdb, NicheNet v1, NicheNet v2, OmniPath ligrecextra; predicted; PMID 32196115
INSL5 (Insulin-like peptide INSL5): listed by CellTalkDB, LIANA consensus, LRdb, NicheNet v1, NicheNet v2, OmniPath ligrecextra; predicted; PMID 32196115
NMS (Neuromedin-S): listed by CellTalkDB, LIANA consensus, LRdb, NicheNet v1, NicheNet v2, OmniPath ligrecextra; predicted; PMID 32196115
NPB (Neuropeptide B): listed by CellTalkDB, LIANA consensus, LRdb, NicheNet v1, NicheNet v2, OmniPath ligrecextra; predicted; PMID 32196115
NPW (Neuropeptide W): listed by CellTalkDB, LIANA consensus, LRdb, NicheNet v1, NicheNet v2, OmniPath ligrecextra; predicted; PMID 32196115
PENK (Proenkephalin-A): listed by CellTalkDB, LIANA consensus, LRdb, NicheNet v1, NicheNet v2, OmniPath ligrecextra; predicted; PMID 32196115
PPBP (Platelet basic protein): listed by CellTalkDB, LIANA consensus, LRdb, NicheNet v1, NicheNet v2, OmniPath ligrecextra; predicted; PMID 32196115
PPY (Pancreatic polypeptide prohormone): listed by CellTalkDB, LIANA consensus, LRdb, NicheNet v1, NicheNet v2, OmniPath ligrecextra; predicted; PMID 32196115
SAA1 (Serum amyloid A-1 protein): listed by CellTalkDB, LIANA consensus, LRdb, NicheNet v1, NicheNet v2, OmniPath ligrecextra; predicted; PMID 32196115
AGT (Angiotensinogen): listed by CellTalkDB, LIANA consensus, LRdb, NicheNet v1, OmniPath ligrecextra; predicted; PMID 32196115
ANXA1 (Annexin A1): listed by CellTalkDB, LIANA consensus, LRdb, NicheNet v1, OmniPath ligrecextra; predicted; PMID 32196115
APLN (Apelin): listed by CellTalkDB, LIANA consensus, LRdb, NicheNet v1, OmniPath ligrecextra; predicted; PMID 32196115
APP (Amyloid-beta precursor protein): listed by CellTalkDB, LIANA consensus, LRdb, NicheNet v1, OmniPath ligrecextra; predicted; PMID 32196115
C3 (Complement C3): listed by CellTalkDB, LIANA consensus, LRdb, NicheNet v1, OmniPath ligrecextra; predicted; PMID 32196115
C5 (Complement C5): listed by CellTalkDB, LIANA consensus, LRdb, NicheNet v1, OmniPath ligrecextra; predicted; PMID 32196115
CCL19 (C-C motif chemokine 19): listed by CellTalkDB, LIANA consensus, LRdb, NicheNet v1, OmniPath ligrecextra; predicted; PMID 32196115
CCL20 (C-C motif chemokine 20): listed by CellTalkDB, LIANA consensus, LRdb, NicheNet v1, OmniPath ligrecextra; predicted; PMID 32196115
CCL21 (C-C motif chemokine 21): listed by CellTalkDB, LIANA consensus, LRdb, NicheNet v1, OmniPath ligrecextra; predicted; PMID 32196115
CCL25 (C-C motif chemokine 25): listed by CellTalkDB, LIANA consensus, LRdb, NicheNet v1, OmniPath ligrecextra; predicted; PMID 32196115
CCL5 (C-C motif chemokine 5): listed by CellTalkDB, LIANA consensus, LRdb, NicheNet v1, OmniPath ligrecextra; predicted; PMID 32196115
CORT (Cortistatin): listed by CellTalkDB, LIANA consensus, LRdb, NicheNet v1, OmniPath ligrecextra; predicted; PMID 32196115
CXCL10 (C-X-C motif chemokine 10): listed by CellTalkDB, LIANA consensus, LRdb, NicheNet v1, OmniPath ligrecextra; predicted; PMID 32196115
CXCL11 (C-X-C motif chemokine 11): listed by CellTalkDB, LIANA consensus, LRdb, NicheNet v1, OmniPath ligrecextra; predicted; PMID 32196115
CXCL12 (Stromal cell-derived factor 1): listed by CellTalkDB, LIANA consensus, LRdb, NicheNet v1, OmniPath ligrecextra; predicted; PMID 32196115
CXCL13 (C-X-C motif chemokine 13): listed by CellTalkDB, LIANA consensus, LRdb, NicheNet v1, OmniPath ligrecextra; predicted; PMID 32196115
CXCL2 (C-X-C motif chemokine 2): listed by CellTalkDB, LIANA consensus, LRdb, NicheNet v1, OmniPath ligrecextra; predicted; PMID 32196115
CXCL6 (C-X-C motif chemokine 6): listed by CellTalkDB, LIANA consensus, LRdb, NicheNet v1, OmniPath ligrecextra; predicted; PMID 32196115
CXCL9 (C-X-C motif chemokine 9): listed by CellTalkDB, LIANA consensus, LRdb, NicheNet v1, OmniPath ligrecextra; predicted; PMID 32196115
GAL (Galanin peptides): listed by CellTalkDB, LIANA consensus, LRdb, NicheNet v1, OmniPath ligrecextra; predicted; PMID 32196115
HEBP1 (Heme-binding protein 1): listed by CellTalkDB, LIANA consensus, LRdb, NicheNet v1, OmniPath ligrecextra; predicted; PMID 32196115
KNG1 (Kininogen-1): listed by CellTalkDB, LIANA consensus, LRdb, NicheNet v1, OmniPath ligrecextra; predicted; PMID 32196115
NMU (Neuromedin-U): listed by CellTalkDB, LIANA consensus, LRdb, NicheNet v1, OmniPath ligrecextra; predicted; PMID 32196115
NPY (Pro-neuropeptide Y): listed by CellTalkDB, LIANA consensus, LRdb, NicheNet v1, OmniPath ligrecextra; predicted; PMID 32196115
PDYN (Proenkephalin-B): listed by CellTalkDB, LIANA consensus, LRdb, NicheNet v1, OmniPath ligrecextra; predicted; PMID 32196115
PF4 (Platelet factor 4): listed by CellTalkDB, LIANA consensus, LRdb, NicheNet v1, OmniPath ligrecextra; predicted; PMID 32196115
PMCH (Pro-MCH): listed by CellTalkDB, LIANA consensus, LRdb, NicheNet v1, OmniPath ligrecextra; predicted; PMID 32196115
PNOC (Prepronociceptin): listed by CellTalkDB, LIANA consensus, LRdb, NicheNet v1, OmniPath ligrecextra; predicted; PMID 32196115
POMC (Pro-opiomelanocortin): listed by CellTalkDB, LIANA consensus, LRdb, NicheNet v1, OmniPath ligrecextra; predicted; PMID 32196115
PYY (Peptide YY): listed by CellTalkDB, LIANA consensus, LRdb, NicheNet v1, OmniPath ligrecextra; predicted; PMID 32196115
RLN3 (Relaxin-3): listed by CellTalkDB, LIANA consensus, LRdb, NicheNet v1, OmniPath ligrecextra; predicted; PMID 32196115
SST (Somatostatin): listed by CellTalkDB, LIANA consensus, LRdb, NicheNet v1, OmniPath ligrecextra; predicted; PMID 32196115
CCL16 (C-C motif chemokine 16): listed by CellTalkDB, LIANA consensus, LRdb, OmniPath ligrecextra; PMID 32196115
CXCL1 (Growth-regulated alpha protein): listed by CellTalkDB, LIANA consensus, LRdb, OmniPath ligrecextra; PMID 32196115
CXCL8 (Interleukin-8): listed by CellTalkDB, LIANA consensus, LRdb, OmniPath ligrecextra; PMID 32196115
CCL23 (C-C motif chemokine 23): listed by LRdb, OmniPath ligrecextra
MT-RNR2 (Humanin): listed by LRdb, OmniPath ligrecextra
Melatonin (made or released through ASMT): listed by CellChatDB v2, CellPhoneDB v5; Melatonin signalling; non-protein signaling; Signaling by Melatonin; ligand-receptor; PMID 26484897
11-beta-Hydroxyandrosterone-3-glucuronide: listed by MetaLinksDB; metabolite pred_bind; score 895; metabolite binding
ASMT (Acetylserotonin O-methyltransferase): listed by OmniPath ligrecextra; PMID 26484897
DLL1 (Delta-like protein 1): listed by NicheNet v1; predicted
FLNA (Filamin-A): listed by Cellinker (via LIANA)
FN1 (Fibronectin): listed by NicheNet v1; predicted
GMFB (Glia maturation factor beta): listed by NicheNet v1; predicted
IRS4 (Insulin receptor substrate 4): listed by Cellinker (via LIANA)
Melatonin: listed by MEBOCOST; metabolite receptor; PMID 26067916
SLIT1 (Slit homolog 1 protein): listed by NicheNet v1; predicted
TPH1 (Tryptophan 5-hydroxylase 1): listed by Pavlicev 2017